UMP biosynthesis via de novo pathway in Alcanivorax borkumensis (strain ATCC 700651 / DSM 11573 / NCIMB 13689 / SK2)

Class: Pyrimidine metabolism

Sub-pathway: (S)-dihydroorotate from bicarbonate
Step 2 of 3: Aspartate carbamoyltransferase catalytic subunit, gene pyrB (ABO_0035), UniProt Q0VTM5, EC 2.1.3.2
  carbamoyl phosphate + L-aspartate = N-carbamoyl-L-aspartate + phosphate + H(+) [RHEA:20013]
  Function: Catalyzes the condensation of carbamoyl phosphate and aspartate to form carbamoyl aspartate and inorganic phosphate, the committed step in the de novo pyrimidine nucleotide biosynthesis pathway.
  Evidence for the pathway: by sequence model
Step 3 of 3: Dihydroorotase, gene pyrC (ABO_1794), UniProt Q0VNK6, EC 3.5.2.3
  (S)-dihydroorotate + H2O = N-carbamoyl-L-aspartate + H(+) [RHEA:24296]
  Cofactors: Zn(2+)
  Function: Catalyzes the reversible cyclization of carbamoyl aspartate to dihydroorotate.
  Evidence for the pathway: by sequence model

Sub-pathway: UMP from orotate
Step 2 of 2: Orotidine 5'-phosphate decarboxylase, gene pyrF (ABO_1741), UniProt Q0VNQ9, EC 4.1.1.23
  orotidine 5'-phosphate + H(+) = UMP + CO2 [RHEA:11596]
  Evidence for the pathway: by sequence model
